Regulated entity: PCBP1
Type: protein
Organism: Homo sapiens
Identifier: Q15365
Protein name: Poly(rC)-binding protein 1

Curated causal relations that act on it:
1. AKT2 (RAC-beta serine/threonine-protein kinase) down-regulates the activity of PCBP1 by phosphorylation at Ser43 (VKRIREEsGARINIS).
  Evidence (PMID 20154680; Mus musculus, NMuMg cell): We show that heterogeneous nuclear ribonucleoprotein E1 (hnRNP E1) binds a structural, 33-nucleotide TGF-beta-activated translation (BAT) element in the 3' untranslated region of disabled-2 (Dab2) and interleukin-like EMT inducer (ILEI) transcripts, and represses their translation.TGF-beta activation leads to phosphorylation at Ser 43 of hnRNP E1 by protein kinase Bbeta/Akt2, inducing its release from the BAT element and translational activation of Dab2 and ILEI messenger RNAs.